Possible Homo sapiens genes, matched automatically to the figure's text: CLDN3, XBP1, TRPV4, ATF6, ATF4

Caption: Regulation of TRP Channels on breast cells at different temperatures. The activity of TRPV4 increased at 39 °C. Activation of TRPPV4 by GSK1016790A leads to Ca2+ influx, promotes Ca2+ release from the ER, and depletes Ca2+ stores, at which point the UPR is initiated to upregulate transcript levels of Xbp1s via the PERK, IRE1, and ATF6 signaling pathways. This increased the expression of Zo-1, occln and Cldn3 mRNA and enhanced the expression of β-casein and TJ protein-coding genes. The presence of a certain TRP channel up-regulates the apoptosis transcription factor CHOP and promotes apoptosis through the UPR pathway at 41 °C.
Paper: TRP Channels as Molecular Targets to Relieve Endocrine-Related Diseases. Yusheng Liu, et al. Front Mol Biosci. 2022;9:895814. PMC9095829, F8
Pathway figure: TRP Channels as Molecular Targets to Relieve Endocrine-Related Diseases
